desethylamiodarone
organism not stated, Comparative Toxicogenomics Database, MeSH C036116

Interactions in context:
- desethylamiodarone inhibits the reaction [CYP2C9 protein polymorphism results in decreased methylation of Naproxen] (PMID 16815961)
- desethylamiodarone inhibits the reaction [Triiodothyronine promotes the reaction [NCOA2 protein binds to THRB protein]] (PMID 11007966)
- desethylamiodarone binds to and affects the activity of THRB protein (PMID 11415853)
